Text mining of the figure suggests these Homo sapiens genes: NODAL, PITX2, WNT5A, GPC3, DAAM2, CDH2

Caption: Transcriptional regulation of Wnt pathway genes by Pitx2 leads to Daam2 activation. Daam2 mediates adhesion at cell junctions by binding α-catenin and N-cadherin. Subsequent actin remodeling and lengthening of junctions cause left condensation. Wnt5a produced in the adjacent gut orients condensation relative to the D-V axis. Antagonized Wnt signaling causes right mesenchymal cells to remain dispersed.
Paper: Integration of L-R Pitx2 transcription and Wnt signaling drives asymmetric gut morphogenesis via Daam2. Ian C. Welsh, et al. Dev Cell. ;26(6):629-644. PMC3965270, F8
Pathway figure: Integration of L-R Pitx2 transcription and Wnt signaling drives asymmetric gut morphogenesis via Daam2
